MNXR171398: reaction in the MetaNetX namespace

Reaction: AH2 + O2 + 4-chloro-L-lysine = formaldehyde + A + L-2-amino-4-chloropent-4-enoate + NH4(+) + H2O
Not balanced or not checked.
Compounds:
- AH2 (MNXM1105763; chebi:17499), H4*, charge 0, SMILES [H][*]([H])([H])[H]
- O2 (MNXM735438; chebi:15379), O2, charge 0, SMILES O=O
- 4-chloro-L-lysine (MNXM747057; chebi:143276), C6H14ClN2O2, charge 1, SMILES [NH3+]CCC(Cl)C[C@H]([NH3+])C(=O)[O-]
- formaldehyde (MNXM1364673; chebi:16842), CH2O, charge 0, SMILES [H]C([H])=O
- A (MNXM35; chebi:13193), H4*, charge 0, SMILES [H][*]([H])([H])[H]
- L-2-amino-4-chloropent-4-enoate (MNXM4023; chebi:57555), C5H8ClNO2, charge 0, SMILES C=C(Cl)C[C@H]([NH3+])C(=O)[O-]
- NH4(+) (MNXM729302; chebi:28938), H4N, charge 1, SMILES [H][N+]([H])([H])[H]
- H2O (WATER; mnx:WATER), H2O, charge 0, SMILES [H]O[H]

The same reaction in each source database:
- Rhea 59888: 4-chloro-L-lysine + AH2 + O2 = L-2-amino-4-chloropent-4-enoate + formaldehyde + A + NH4(+) + H2O
